tmc2b (ZFIN:ZDB-GENE-060526-262)
GO-CAM causal activity model. Organism: Danio rerio.

Annotated activities:
- tmc2b acts causally upstream of or within detection of mechanical stimulus involved in sensory perception of sound [genetic interaction: PMID 29269857]